tricosanoic acid
Rattus norvegicus, Comparative Toxicogenomics Database, MeSH C068166

Effects on cell and tissue processes:
- [Genistein affects fatty acid metabolic process] which results in decreased abundance of tricosanoic acid, in Plasma (PMID 39954026)
